Hepatocyte growth factor receptor signaling
Mus musculus pathway, WikiPathways WP193
This pathway was inferred from Homo sapiens pathway WP313(r21339)] with a 97% conversion rate.
Classified as: hepatocyte; Rho/Rac/Cdc42 mediated signaling pathway; scatter factor/hepatocyte growth factor signaling pathway

Signaling pathway of the Hepatocyte Growth Factor Receptor (Homo sapiens) also know as C-Met. The C-Met activation results in the stimulation of a variety of intracellular signalling pathways, which regulate several processes such as: motility, migration, proliferation and invasion.

Interactions (the order is not curated; it follows the arrows of the diagram):
1. Hgf binds Met (PMID 22128289)
2. Ptpn11 -> Hras1
3. Hras1 -> Raf1
4. Raf1 -> (Map2k2, Map2k1)
5. (Map2k2, Map2k1) -> (Mapk1, Mapk3)
6. (Mapk1, Mapk3) -> (Jun, Fos)
7. (Mapk1, Mapk3) -> Elk1
8. (Jun, Fos) -> Transcription of Cox2
9. Transcription of Cox2 -> Anoikis
10. Elk1 -> Trancription
11. Trancription -> Changes in cytoskeleton and cell mobility
12. Ptk2 -> Pik3ca
13. Pik3ca -> Stat3 (dashed line)
14. Pik3ca -> AKT pathway (inhibited by Gab1, Pten)
15. Stat3 -> Trancription
16. AKT pathway -> Pak1
17. Pak1 -| Anoikis
18. Gab1 -> Crk
19. Gab1 -> Crkl
20. Crk -> Map4k1
21. Map4k1 -> Mapk8
22. Mapk8 -> Transcription
23. Transcription -> Anoikis
24. Crkl -> Map4k1
25. Crkl -> Rapgef1
26. Crkl -> Dock1
27. Rapgef1 -> Rap1a
28. Dock1 -> RAC1 pathway
29. (Rap1b, Rap1a) -> (Mapk1, Mapk3)
30. Rap1b -> CDC42 pathway
31. RHO pathway -> Changes in cytoskeleton and cell mobility

Also drawn, without a connecting line: Sos1; Grb2; Pxn {P}; Ptk2 {P}; Ptk2b; Src; Rasa1 {P}

Genes and proteins (34): Rapgef1, Raf1, Rap1b, Src, Ptk2, Crk, Ptk2b, Pxn, Gab1, Pten, Hgf, Map2k2, Rasa1, Map4k1, Met, Map2k1, Itga1, Elk1, Rap1a, Mapk1, Pak1, Mapk8, Pik3ca, Crkl, Stat3, Hras, Sos1, Jun, Grb2, Itgb1, Dock1, Ptpn11, Mapk3, Fos

Diagram labels: Extracellular; AP-1; Cytoplasm
Notes on components:
- Sos1: Son of sevenless homolog 1 (Drosophila) (predicted)
- Dock1: Interim Symbol: Dock1 predicted and Name: dedicator of cyto-kinesis 1 (predicted)
References:
- Organ SL et al. (2011) An overview of the c-MET signaling pathway. Ther Adv Med Oncol. PMID 22128289